Variant: MTR deficiency
KEGG variant 4548v1, Homo sapiens
Type: Loss of function
Gene: MTR  methionine synthase isoform 1

Variations:
mutations; OmimVar: 156570

Networks:
Methionine metabolism (nt06030)
Folate metabolism (nt06038)
Cobalamin transport and metabolism (nt06538)

Diseases:
Homocystinuria (H00183)
Neural tube defects, folate-sensitive (H00262)

References:
Watkins D et al. Hyperhomocysteinemia due to methionine synthase deficiency, cblG: structure of the MTR gene, genotype diversity, and recognition of a common mutation, P1173L. Am J Hum Genet 71:143-53 (2002) doi:10.1086/341354
